MNXR114077: hydroperoxyicosatetraenoate hydro-lyase (oxoicosatetraenoate-forming)

Reaction: a DiHODE = an oxoeicosatetraenoate + H2O
Not balanced or not checked.
Compounds:
- a DiHODE (MNXM147012; metacycM:DIHODE), C4H7O4, charge -1, SMILES CC[C@@H](OO)C(=O)[O-]
- an oxoeicosatetraenoate (MNXM66091; chebi:131859)
- H2O (WATER; mnx:WATER), H2O, charge 0, SMILES [H]O[H]
EC numbers: 4.2.1.152 (hydroperoxy icosatetraenoate dehydratase)

The same reaction in each source database:
- KEGG R10761 (hydroperoxyicosatetraenoate hydro-lyase (oxoicosatetraenoate-forming)): Hydroperoxyicosatetraenoate <=> Oxoicosatetraenoate + H2O
- MetaCyc RXN-14946: an HpETE => an oxo-ETE + H2O
